Regulated entity: PIGK
Type: protein
Organism: Homo sapiens
Identifier: Q92643
Protein name: GPI-anchor transamidase

Curated causal relations that act on it:
1. PIGS (GPI-anchor transamidase component PIGS) up-regulates the activity of PIGK by binding.
  Evidence (PMID 11483512; Mus musculus, F-9 cell): To determine roles for PIG-S and PIG-T, we disrupted these genes in mouse F9 cells by homologous recombination. PIG-S and PIG-T knockout cells were defective in transfer of GPI to proteins, particularly in formation of the carbonyl intermediates. We also demonstrate that PIG-S and PIG-T form a protein complex with GAA1 and GPI8, and that PIG-T maintains the complex by stabilizing the expression of GAA1 and GPI8.